Pathway figure: Trehalose metabolism in E
Paper: Enhanced Trehalose Production Improves Growth of Escherichia coli under Osmotic Stress . J. E. Purvis, et al. Appl Environ Microbiol. 2005 Jul;71(7):3761-3769. PMC1168978, F1
Possible Homo sapiens genes, matched automatically to the figure's text: PAEP, PAM, TREH, PTS

Caption: Trehalose metabolism in E. coli. Glucose is transported into the cell and activated by the phosphoenolpyruvate (PEP)-dependent phosphotransferase system (PTS). The biosynthetic pathway for trehalose is indicated by the thicker arrows (double arrows, synthesis of UDP-glucose; filled arrows, condensation and dephosphorylation). Genes deleted in JP10 and JP20 are shown in black boxes. JP20 also contains a functional, regulated ots operon (lacI-Ptac-otsBA) integrated into the ampH gene. Trehalose is degraded by both periplasmic (TreA []) and cytoplasmic (TreF []) enzymes. Trehalose biosynthesis is also controlled by the synthesis of TreC, which dephosphorylates trehalose-6-phosphate (). Stretch-activated proteins (SAP) in the plasma membrane facilitate the exit of trehalose under hypotonic conditions ().
